Mir665 (MGI:MGI:3629896)
GO-CAM causal activity model. Organism: Mus musculus.

Annotated activities:
- Mir665 acts causally upstream of or within cellular response to leukemia inhibitory factor [PMID 20439489]
- Mir665 acts causally upstream of or within cellular response to mechanical stimulus [PMID 25959411]